Diagram of mechanism
Electroacupuncture alleviates blood-brain barrier disruption and neuroinflammation via astrocytic MC4R in a mouse model of multiple sclerosis. Yanping Wang, et al. J Neuroinflammation. 2026;23(NA). PMC12849424, F9

Diagram of mechanism. EA at ST36 significantly reduced BBB damage and neuroinflammation via astrocytic MC4R to inhibit MAPK and NF-κB signaling pathways in EAE mice

Automatic matches of the figure's words to Homo sapiens gene names (unchecked): CCL2, CXCL1, CXCL2, CXCL10, MC4R
Automatic matches of the figure's words to Mus musculus gene names (unchecked): Ccl2, Cxcl1, Cxcl2, Cxcl10, Mc4r
